Prostaglandin biosynthesis in Trypanosoma brucei brucei

Class: Lipid metabolism

Member: 9,11-endoperoxide prostaglandin H2 reductase, UniProt Q9GV41, EC 1.1.1.-
  prostaglandin F2alpha + NADP(+) = prostaglandin H2 + NADPH + H(+) [RHEA:45312] PMID:11067881
  Location: Cytoplasm
